1-(2 (diphenylmethoxy)ethyl)-4-(3-phenylpropyl)piperazine
Homo sapiens, Comparative Toxicogenomics Database, MeSH C044630

Effects on cell and tissue processes:
- 1-(2 (diphenylmethoxy)ethyl)-4-(3-phenylpropyl)piperazine results in decreased dopamine uptake, in Mesencephalon, Neural Stem Cells, Cell Line, Intracellular Space (PMID 33269408)
